Organism: Homo sapiens
Source: OmniPath curated transcription factor targets

Targets, with the resources that list them (11):
- LEF1 (lymphoid enhancer binding factor 1): CollecTRI, DoRothEA, ExTRI, NTNU.Curated, TRRUST; PMID 15728254, 17785445, 20816801
- WNT5A (Wnt family member 5A): CollecTRI, DoRothEA, ExTRI, TRRUST; PMID 23250740
- FSHB (follicle stimulating hormone subunit beta): CollecTRI, DoRothEA, ExTRI, GEREDB, NTNU.Curated, TFactS, TRRUST; PMID 12554780, 18022758, 18339718
- WNT2 (Wnt family member 2): CollecTRI, DoRothEA, TRRUST; PMID 23250740
- PRL (prolactin): CollecTRI, DoRothEA, ExTRI, NTNU.Curated, TRRUST; PMID 10490637, 12130547, 12223489, 16879162, 17167399, 20978111, 9685346
- ABCB1 (ATP binding cassette subfamily B member 1): CollecTRI, DoRothEA, ExTRI, TRRUST; PMID 23354914
- SLC13A3 (solute carrier family 13 member 3): CollecTRI, DoRothEA, ExTRI, TRRUST; PMID 21873665
- GNRH1 (gonadotropin releasing hormone 1): CollecTRI, DoRothEA, SIGNOR, TRRUST; PMID 19106114
- FGF16 (fibroblast growth factor 16): CollecTRI, DoRothEA, ExTRI, TRRUST; PMID 24253043
- PLOD1 (procollagen-lysine,2-oxoglutarate 5-dioxygenase 1): CollecTRI, DoRothEA, ExTRI, TRRUST; PMID 11157981, 12692125, 21837767
- LHX6 (LIM homeobox 6): CollecTRI, DoRothEA, ExTRI, TRRUST; PMID 23229549

Transcription factor: PITX2 (paired like homeodomain 2)
